Escherichia coli K-12 MG1655: enzymatic reactions outside pathways, EC 6.2

Source: EcoCyc

Reactions:
- cis-vaccenate [out] + ATP [in] + coenzyme A [in] + H+ [out] => cis-vaccenoyl-CoA [in] + AMP [in] + diphosphate [in] + H+ [in] (EC 6.2.1.3; RXN0-7238)
   enzyme: cis-vaccenoyl-CoA synthetase, encoded by fadD (b1805); cofactors: Mg2+; inhibited by perchlorate, thiocyanate; evidence: experimental, PMID 4928881, 12034706. Note: This activity represents the vectorial fatty acid transport described by [PMID 12034706].  This reaction is used to avoid instantiation problems stemming from the identical masses of cis-vaccenate and oleate.
   enzyme: cis-vaccenoyl-CoA synthetase (transporting), encoded by fadK (b1701); cofactors: Mg2+; evidence: computational, experimental, PMID 12535077, 15213221. Note: FadK has maximal activity with C6:0 and C8:0 substrates [PMID 15213221].  This reaction is used to avoid FBA instantiation problems caused by unsaturated fatty acids with equal masses.
- oleate [out] + ATP [in] + coenzyme A [in] + H+ [out] => oleoyl-CoA [in] + AMP [in] + diphosphate [in] + H+ [in] (EC 6.2.1.3; RXN0-7239; location: inner membrane (sensu Gram-negative Bacteria))
   enzyme: oleoyl-CoA synthetase (transporting), encoded by fadK (b1701); cofactors: Mg2+; evidence: computational, experimental, PMID 12535077, 15213221. Note: FadK has maximal activity with C6:0 and C8:0 substrates [PMID 15213221].  This reaction is used to avoid FBA instantiation problems caused by unsaturated fatty acids with equal masses.
   enzyme: oleoyl-CoA synthetase, encoded by fadD (b1805); cofactors: Mg2+; inhibited by perchlorate, thiocyanate; evidence: experimental, PMID 4928881, 12034706. Note: This activity represents the vectorial fatty acid transport described by [PMID 12034706].  This reaction is used to avoid instantiation problems stemming from the identical masses of cis-vaccenate and oleate.
- palmitoleate [out] + ATP [in] + coenzyme A [in] + H+ [out] => palmitoleoyl-CoA [in] + AMP [in] + diphosphate [in] + H+ [in] (EC 6.2.1.3; RXN0-7248; location: inner membrane (sensu Gram-negative Bacteria))
   enzyme: palmitoleoyl-CoA synthetase (transporting), encoded by fadK (b1701); cofactors: Mg2+; evidence: computational, experimental, PMID 12535077, 15213221. Note: FadK has maximal activity with C6:0 and C8:0 substrates [PMID 15213221].  This reaction is used to avoid instantiation problems stemming from the identical masses of cis-vaccenate and oleate.
   enzyme: palmitoleoyl-CoA synthetase, encoded by fadD (b1805); cofactors: Mg2+; inhibited by thiocyanate, perchlorate; evidence: experimental, PMID 4928881, 12034706. Note: This activity represents the vectorial fatty acid transport described by [PMID 12034706].
- ATP + a holo-[acyl-carrier protein] + a 2,3,4-saturated fatty acid => AMP + diphosphate + a 2,3,4-saturated fatty acyl-[acp] (EC 6.2.1; RXN0-5513)
   enzyme: acyl-ACP synthetase, encoded by aas (b2836); cofactors: Mg2+; inhibited by a salt; evidence: experimental, PMID 378999, 1649829
- octanoate + a holo-[acyl-carrier protein] + ATP => an octanoyl-[acp] + AMP + diphosphate (EC 6.2.1.47; RXN-5741)
   enzyme: octanoul-ACP synthetase, encoded by aas (b2836); evidence: experimental, PMID 1649829
- L-serine + a holo-[EntF L-seryl-carrier protein] + ATP => a seryl-[EntF L-seryl-carrier protein] + AMP + diphosphate (EC 6.2.1.72; RXN-19474)
   enzyme: L-serine--[holo EntF] ligase, encoded by entF (b0586); cofactors: 4'-phosphopantetheine, Mg2+; inhibited by N-ethylmaleimide; Km L-serine 260 µM, ATP 750 µM; evidence: experimental, PMID 1338974
- 2,3-dihydroxybenzoate + a holo-[2,3-dihydroxybenzoyl-carrier protein] + ATP => a 2,3-dihydroxybenzoyl-[EntB aryl-carrier protein] + AMP + diphosphate (EC 6.2.1.71; RXN-19445)
   enzyme: 2,3-dihydroxybenzoate-[aryl-carrier protein] ligase, encoded by entE (b0594); cofactors: Mg2+; inhibited by 2,3-dihydroxybenzohydroxamoyl adenylate (competitive), N-ethylmaleimide; evidence: experimental, PMID 216414, 2531000, 4337557, 136989, 18928302. Note: The equilibrium binding constant Kd of 2,3-dihydroxybenzoate to EntE is 7.3 µM [PMID 19699210].
- a medium-chain 2,3,4-saturated fatty acid + coenzyme A + ATP => a medium-chain 2,3,4-saturated fatty acyl CoA + diphosphate + AMP (EC 6.2.1.2; RXN-19959)
   enzyme: medium-chain-fatty-acid—CoA ligase, encoded by fadK (b1701); cofactors: Mg2+; evidence: computational, experimental, PMID 12535077, 15213221. Note: FadK has maximal activity with C6:0 and C8:0 substrates [PMID 15213221].
- a long-chain 2,3,4-saturated fatty acid + coenzyme A + ATP => a long-chain 2,3,4-saturated fatty acyl CoA + diphosphate + AMP (EC 6.2.1.3; RXN-19960)
   enzyme: fatty acyl-CoA synthetase, encoded by fadD (b1805); cofactors: Mg2+; inhibited by perchlorate, thiocyanate; Km oleate 8.5 µM, ATP 130 µM, decanoate 4.3 µM, tridecanoate 3.4 µM, laurate 1.6 µM, ATP 25 µM, ATP 50 µM, coenzyme A 34 µM, coenzyme A 35 µM, coenzyme A 53 µM; kcat ATP 0.029 /s; evidence: experimental, PMID 7016858, 4909455, 3907712, 12034706
